Pathway figure: How PHB1 exerts tumor suppression in the liver
Paper: Prohibitin 1 in liver injury and cancer. Lucía Barbier-Torres, et al. Exp Biol Med (Maywood). 2020 Mar;245(5):385-394. PMC7082882, F3
Text mining of the figure suggests these Homo sapiens genes: PHB1, CTCF, H19, IGF2, MAX, MAF

Caption: How PHB1 exerts tumor suppression in the liver. There are several mechanisms by which PHB1 acts as a tumor suppressor in the liver. (a) PHB1 negatively regulates the expression of multiple WNT ligands, thereby inhibiting the activation of the canonical WNT signaling pathway. (b) In the nucleus, PHB1 and CTCF cooperate to negatively regulate the H19-Igf2 axis and inhibit cell proliferation. (c) Nuclear PHB1 heterodimerizes with MAX and MATα1 to repress the expression of the oncogenes c-MYC, MAFG, and c-MAF and enhance the expression of PHB1 itself and MATα1, which also acts as a tumor suppressor. (d) PHB1 reduces the expression of importin α3, inhibiting NF-κB nuclear translocation. (e) PHB1 reduces IL-8 transcription and release by lowering the nuclear content of NF-κB and c-JUN, thus inhibiting cell invasion and migration. (A color version of this figure is available in the online journal.)
